Wnt signaling pathway
Pan troglodytes pathway, WikiPathways WP899
This pathway was inferred from Homo sapiens pathway WP428(r28695)] with a 72% conversion rate.
Classified as: Wnt signaling pathway

Wnt proteins are secreted morphogens that are required for basic developmental processes, such as cell-fate specification, progenitor-cell proliferation and the control of asymmetric cell division, in many different species and organs. There are at least three different Wnt pathways: the canonical pathway, the planar cell polarity (PCP) pathway and the Wnt/Ca2+ pathway. In the canonical Wnt pathway, the major effect of Wnt ligand binding to its receptor is the stabilization of cytoplasmic beta-catenin through inhibition of the bea-catenin degradation complex. Beta-catenin is then free to enter the nucleus and activate Wnt-regulated genes through its interaction with TCF (T-cell factor) family transcription factors and concomitant recruitment of coactivators. Planar cell polarity (PCP) signaling leads to the activation of the small GTPases RHOA (RAS homologue gene-family member A) and RAC1, which activate the stress kinase JNK (Jun N-terminal kinase) and ROCK (RHO-associated coiled-coil-containing protein kinase 1) and leads to remodelling of the cytoskeleton and changes in cell adhesion and motility. WNT-Ca2+ signalling is mediated through G proteins and phospholipases and leads to transient increases in cytoplasmic free calcium that subsequently activate the kinase PKC (protein kinase C) and CAMKII (calcium calmodulin mediated kinase II) and the phosphatase calcineurin.

Source: KEGG.

Steps of the pathway:
- (FZD3, FZD8, FZD10, FZD7, SFRP4, FZD1, FZD6, FZD5, FZD9, FZD2) leads to (DVL3, DVL2, DVL1) (dashed line)
- (DVL3, DVL2, DVL1) leads to Cytoskeleton (dashed line)
- (DVL3, DVL2, DVL1) leads to RHOA:RAC1 complex
- (DVL3, DVL2, DVL1) leads to PPP2R5C:PPP2R5E complex (dashed line)
- (DVL3, DVL2, DVL1) leads to FRAT1 (dashed line)
- (DVL3, DVL2, DVL1) inhibits AXIN1
- RHOA:RAC1 complex leads to (MAPK9, MAPK10)
- (MAPK9, MAPK10) leads to Apoptosis
- PPP2R5C:PPP2R5E complex inhibits AXIN1
- AXIN1 <-> GSK3B (GPR156) (inhibited by FRAT1)
- LDLR leads to (DVL3, DVL2, DVL1) (dashed line)
- FZD6 leads to (PRKCB1, PRKCH, PRKD1, PRKCA, PRKCE, PRKCG, PRKCQ, PRKCI, PRKCZ, PRKCD) (with FZD5, FZD3; dashed line)
- CSNK1E leads to AXIN1 (dashed line)
- CTNNB1 leads to Phosphorylated (with APC)
- Phosphorylated leads to Ubiquitin Tagged B - Catenin
- Ubiquitin Tagged B - Catenin leads to 26S Proteasome Degredation
- PAFAH1B1:FBXW2 complex leads to -Catenin
- TCF-1/LEF inhibits (PLAU, CCND1, JUN, CCND3, FOSL1, MYC, CCND2) (inhibited by CTNNB1)

Also drawn, without a connecting line: Frizzled Ligands (WNT3A, WNT7A, WNT11, WNT1, WNT5B, WNT2, WNT2B, WNT6, WNT5A, WNT16, WNT4, WNT3, WNT10B, WNT7B, WNT10A)

Gene products (59): DVL3, RHOA, RAC1, PLAU, PRKCH, FRAT1, GPR156, APC, WNT3A, FZD3, MAPK9, CSNK1E, CCND1, LDLR, FZD8, PRKD1, WNT7A, WNT11, WNT1, PRKCA, JUN, FZD10, FZD7, PPP2R5C, WNT5B, CTNNB1, WNT2, PRKCE, WNT2B, SFRP4, PRKCG, PAFAH1B1, DVL2, WNT6, CCND3, WNT5A, FZD1, WNT16, FZD6, WNT4, PPP2R5E, WNT3, AXIN1, WNT10B, PRKCQ, FZD5, WNT7B, DVL1, PRKCI, WNT10A, FOSL1, MAPK10, MYC, PRKCZ, CCND2, FZD9, FBXW2, PRKCD, FZD2

Diagram labels: Recruitment to Unknown; Ubiquitin Conjugating Enzyme; Nucleus; Transcriptional Activation
Notes on components:
- GSK3B (GPR156): MOUSE:KG38 MOUSE
References:
- Nusse R (2005) Wnt signaling in disease and in development. Cell Res. PMID 15686623